Protein: LIN28B (lin-28 RNA binding posttranscriptional regulator B)
Species: Homo sapiens
Database: PhosphoSitePlus regulatory sites
Protein type: Unknown function
UniProt: Q6ZN17

Modified sites with a known effect (1):
- S243 phosphorylation: EQSKKGPsVQKRKKT | function: molecular association, regulation; intracellular localization | process: carcinogenesis, induced; cell motility, induced; cell growth, induced; transcription, induced; signaling pathway regulation | other binding: RNA (induced) | note: induces binding to let-7i miRNA thus inducing the let-7/TET3 pathway | PMID 33107691
